(6aR,11aR)-3,9-Dihydroxypterocarpan (cpd02618) in ModelSEED biochemistry

formula C15H12O4, charge 0, mass 256.0; SMILES Oc1ccc2c(c1)O[C@H]1c3ccc(O)cc3OC[C@@H]21; InChIKey ODMIEGVTNZNSLD-WFASDCNBSA-N

Synonyms: (-)-3,9-dihydroxypterocarpan; (6aR,11aR)-6a,11a-dihydro-6H-benzo[4,5]furo[3,2-c]chromene-3,9-diol; (6aR-cis)-6a,11a-Dihydro-6H-benzofuro(3,2-c)(1)benzopyran-3,9-diol; 3,9-Dihydroxypterocarpan

KEGG C04271; MetaCyc CPD-4402; ChEBI 15648

Formed in:
- NADPH + H+ + 2'-Hydroxydihydrodaidzein => H2O + NADP + (6aR,11aR)-3,9-Dihydroxypterocarpan (rxn07542, EC 1.1.1.246)
- (3R)-3-(2,4-dihydroxyphenyl)-3,4-dihydro-2H-1-benzopyran-4,7-diol => H2O + (6aR,11aR)-3,9-Dihydroxypterocarpan (rxn46073)
Consumed in:
- NADPH + O2 + H+ + (6aR,11aR)-3,9-Dihydroxypterocarpan => H2O + NADP + (-)-Glycinol (rxn02470, EC 1.14.13.28)
- DMAPP + (6aR,11aR)-3,9-Dihydroxypterocarpan => PPi + Phaseollidin (rxn24048)
- O2 + (6aR,11aR)-3,9-Dihydroxypterocarpan + Reduced flavin <=> H2O + H+ + (-)-Glycinol + Flavin (rxn42651, EC 1.14.14.93)
- O2 + (6aR,11aR)-3,9-Dihydroxypterocarpan + reduced [NADPH--hemoprotein reductase] <=> H2O + H+ + (-)-Glycinol + oxidized [NADPH--hemoprotein reductase] (rxn48977)